Curated chemical-gene interactions, Comparative Toxicogenomics Database
Organism: Sus scrofa

The compound binds to protein:
- ALB (PMID 38518100)

Compound: perfluorohexanoic acid (MeSH C479228)
